A pathway curated in 195 organisms.

Members:
- Germacrene A hydroxylase (EC 1.14.14.95), 6 proteins: (+)-(R)-germacrene A + 3 reduced [NADPH--hemoprotein reductase] + 3 O2 = germacra-1(10),4,11(13)-trien-12-oate + 3 oxidized [NADPH--hemoprotein reductase] + 4 H2O + 4 H(+)
- (E)-beta-farnesene synthase (EC 4.2.3.47), 6 proteins: (2E,6E)-farnesyl diphosphate = (E)-beta-farnesene + diphosphate
- Gamma-terpinene synthase, chloroplastic (EC 4.2.3.114), 4 proteins: (2E)-geranyl diphosphate = gamma-terpinene + diphosphate
- Geraniol synthase, chloroplastic (EC 3.1.7.11), 4 proteins: (2E)-geranyl diphosphate + H2O = (2E)-geraniol + diphosphate
- Beta-amyrin synthase 1 (EC 5.4.99.39), 4 proteins: (S)-2,3-epoxysqualene = beta-amyrin
- Carnosic acid synthase (EC 1.14.14.61, 1.14.14.-), 4 proteins: 11-hydroxyferruginol + 3 reduced [NADPH--hemoprotein reductase] + 3 O2 = carnosate + 3 oxidized [NADPH--hemoprotein reductase] + 4 H2O + 4 H(+); miltiradiene + 2 reduced [NADPH--hemoprotein reductase] + 2 O2 = miltiradien-20-al + 2 oxidized [NADPH--hemoprotein reductase] + 3 H2O + 2 H(+); ferruginol + 3 reduced [NADPH--hemoprotein reductase] + 3 O2 = pisiferate + 3 oxidized [NADPH--hemoprotein reductase] + 4 H2O + 4 H(+)
- Alpha pinene synthase, chloroplastic (EC 4.2.3.-), 4 proteins: (2E)-geranyl diphosphate = alpha-pinene + diphosphate
- Tirucalladienol synthase OSC1 (EC 5.4.99.56), 3 proteins: (S)-2,3-epoxysqualene = tirucalla-7,24-dien-3beta-ol
- Ophiobolin F synthase oblA (EC 4.2.3.145, 2.5.1.29, 2.5.1.81), 3 proteins: isopentenyl diphosphate + (2E,6E)-farnesyl diphosphate = (2E,6E,10E)-geranylgeranyl diphosphate + diphosphate; isopentenyl diphosphate + (2E,6E,10E)-geranylgeranyl diphosphate = (2E,6E,10E,14E)-geranylfarnesyl diphosphate + diphosphate; (2E,6E,10E,14E)-geranylfarnesyl diphosphate + H2O = ophiobolin F + diphosphate
- Non-reducing polyketide synthase ausA (EC 2.3.1.-), 3 proteins: 3 malonyl-CoA + acetyl-CoA + 2 S-adenosyl-L-methionine = 3,5-dimethylorsellinate + 2 S-adenosyl-L-homocysteine + 3 CO2 + 4 CoA
- FAD-binding monooxygenase ausB (EC 1.14.13.-), 3 proteins: protoaustinoid A + AH2 + O2 = berkeleyone A + A + H2O
- FAD-binding monooxygenase ausC (EC 1.14.13.-), 3 proteins: preaustinoid A + AH2 + O2 = preaustinoid A1 + A + H2O
- Methyltransferase ausD (EC 2.1.3.-), 3 proteins
- Multifunctional dioxygenase ausE (EC 1.14.11.-), 3 proteins: preaustinoid A1 + 2-oxoglutarate + O2 = preaustinoid A2 + succinate + CO2 + H2O; preaustinoid A2 + 2-oxoglutarate + O2 = preaustinoid A3 + succinate + CO2 + H2O; berkeleyone A + 2-oxoglutarate + O2 = preaustinoid A + succinate + CO2 + H2O
- Cytochrome P450 monooxygenase ausG (EC 1.-.-.-), 3 proteins
- Cytochrome P450 monooxygenase ausI (EC 1.-.-.-), 3 proteins
- Aldo-keto reductase ausK (EC 1.1.1.-), 3 proteins
- Terpene cyclase ausL (EC 4.2.3.-), 3 proteins
- FAD-dependent monooxygenase ausM (EC 1.-.-.-), 3 proteins
- Polyprenyl transferase ausN (EC 2.5.1.-), 3 proteins: 3,5-dimethylorsellinate + (2E,6E)-farnesyl diphosphate = (3R)-3-farnesyl-6-hydroxy-2,3,5-trimethyl-4-oxocyclohexa-1,5-diene-1-carboxylate + diphosphate + H(+)
- O-acyltransferase ausQ (EC 2.3.1.-), 3 proteins
- Cytochrome P450 monooxygenase ausR (EC 1.-.-.-), 3 proteins
- Short chain dehydrogenase ausX (EC 1.1.1.-), 3 proteins
- (-)-endo-fenchol synthase, chloroplastic (EC 4.2.3.10, 4.2.3.-), 3 proteins: (2E)-geranyl diphosphate = alpha-pinene + diphosphate; (2E)-geranyl diphosphate + H2O = (1S,2S,4R)-endo-fenchol + diphosphate; (2E)-geranyl diphosphate = limonene + diphosphate
- Germacrene A synthase (EC 4.2.3.-), 3 proteins: (2E,6E)-farnesyl diphosphate = germacrene A + diphosphate; (2E,6E)-farnesyl diphosphate = (1S,2S,4R)-beta-elemene + diphosphate
- Mogroside I-E synthase (EC 2.4.1.350, 2.4.1.-), 3 proteins: mogrol + UDP-alpha-D-glucose = mogroside IE + UDP + H(+); mogroside I-A1 + UDP-alpha-D-glucose = mogroside IIE + UDP + H(+); mogroside II-A1 + UDP-alpha-D-glucose = mogroside IIIX + UDP + H(+); mogroside II-A + UDP-alpha-D-glucose = mogroside IIIE + UDP + H(+)
- Cytochrome P450 monooxygenase oblB (EC 1.-.-.-), 3 proteins: ophiobolin F + 4 reduced [NADPH--hemoprotein reductase] + 4 O2 = ophiobolin C + 4 oxidized [NADPH--hemoprotein reductase] + 6 H2O + 4 H(+)
- Cytochrome P450 71D180 (EC 1.14.14.-, 1.14.14.51, 1.14.14.53), 3 proteins: gamma-terpinene + 2 reduced [NADPH--hemoprotein reductase] + 2 O2 = carvacrol + 2 oxidized [NADPH--hemoprotein reductase] + 3 H2O + 2 H(+); (4S)-limonene + reduced [NADPH--hemoprotein reductase] + O2 = (1S,5R)-carveol + oxidized [NADPH--hemoprotein reductase] + H2O + H(+); (4R)-limonene + reduced [NADPH--hemoprotein reductase] + O2 = (1R,5S)-carveol + oxidized [NADPH--hemoprotein reductase] + H2O + H(+)
- Mogroside IIIx synthase (EC 2.4.1.-), 3 proteins: mogroside IIE + UDP-alpha-D-glucose = mogroside IIIX + UDP + H(+); mogroside IIIE + UDP-alpha-D-glucose = mogroside IV + UDP + H(+); mogroside IIIE + UDP-alpha-D-glucose = siamenoside I + UDP + H(+); mogroside IV + UDP-alpha-D-glucose = mogroside V + UDP + H(+)
- Cytochrome P450 monooxygenase astB (EC 1.-.-.-), 3 proteins
- (+)-3-carene synthase 1, chloroplastic (EC 4.2.3.107, 4.2.3.113), 2 proteins: (2E)-geranyl diphosphate = (+)-car-3-ene + diphosphate; (2E)-geranyl diphosphate = terpinolene + diphosphate
- (+)-alpha pinene synthase 1, chloroplastic (EC 4.2.3.121), 2 proteins: (2E)-geranyl diphosphate = (1R,5R)-alpha-pinene + diphosphate
- (-)-alpha pinene synthase 1, chloroplastic (EC 4.2.3.119, 4.2.3.120), 2 proteins: (2E)-geranyl diphosphate = (1S,5S)-alpha-pinene + diphosphate; (2E)-geranyl diphosphate = (1S,5S)-beta-pinene + diphosphate
- (-)-beta-phellandrene synthase 1, chloroplastic (EC 4.2.3.52), 2 proteins: (2E)-geranyl diphosphate = (-)-beta-phellandrene + diphosphate
- (-)-beta-pinene synthase 1, chloroplastic (EC 4.2.3.120, 4.2.3.119), 2 proteins: (2E)-geranyl diphosphate = (1S,5S)-beta-pinene + diphosphate; (2E)-geranyl diphosphate = (1S,5S)-alpha-pinene + diphosphate
- Monoterpene synthase like 1, chloroplastic (EC 4.2.3.-), 2 proteins
- Copal-8-ol diphosphate hydratase, chloroplastic (EC 4.2.1.133), 2 proteins: (2E,6E,10E)-geranylgeranyl diphosphate + H2O = 8-hydroxycopalyl diphosphate
- Acyl-CoA ligase 891, peroxisomal (EC 6.2.1.-), 2 proteins: (4E,8E)-10-(4-hydroxy-6-methoxy-7-methyl-3-oxo-1,3-dihydro-2-benzofuran-5-yl)-4,8-dimethyldeca-4,8-dienoate + ATP + CoA = (4E,8E)-10-(4-hydroxy-6-methoxy-7-methyl-3-oxo-1,3-dihydro-2-benzofuran-5-yl)-4,8-dimethyldeca-4,8-dienoyl-CoA + AMP + diphosphate
- Polyprenyl transferase mpaA (EC 2.5.1.-), 2 proteins: 5,7-dihydroxy-4-methylphthalide + (2E,6E)-farnesyl diphosphate = 4-farnesyl-3,5-dihydroxy-6-methylphthalide + diphosphate
- ER-bound oxygenase mpaB (EC 1.-.-.-), 2 proteins: 4-farnesyl-3,5-dihydroxy-6-methylphthalide + AH2 + 2 O2 = (4E,8E)-10-(4,6-dihydroxy-7-methyl-3-oxo-1,3-dihydro-2-benzofuran-5-yl)-4,8-dimethyldeca-4,8-dienoate + acetone + A + H2O + H(+)
- Non-reducing polyketide synthase mapC (EC 2.3.1.-), 2 proteins: 3 malonyl-CoA + acetyl-CoA + S-adenosyl-L-methionine + H(+) = 5-methylorsellinate + S-adenosyl-L-homocysteine + 3 CO2 + 4 CoA
- Cytochrome P450 monooxygenase mpaDE (EC 1.-.-.-), 2 proteins: 5-methylorsellinate + reduced [NADPH--hemoprotein reductase] + O2 = 4,6-dihydroxy-2-(hydroxymethyl)-3-methylbenzoate + oxidized [NADPH--hemoprotein reductase] + H2O + H(+); 4,6-dihydroxy-2-(hydroxymethyl)-3-methylbenzoate + H(+) = 5,7-dihydroxy-4-methylphthalide + H2O
- Type I acyl-CoA thioesterase mpaH (EC 3.1.1.-), 2 proteins: mycophenolyl-CoA + H2O = mycophenolate + CoA + H(+)
- Conidiogenone synthase (EC 4.2.3.-, 2.5.1.29), 2 proteins: isopentenyl diphosphate + (2E,6E)-farnesyl diphosphate = (2E,6E,10E)-geranylgeranyl diphosphate + diphosphate
- Eudesmanediol synthase (EC 4.2.3.197), 2 proteins: (2E,6E)-farnesyl diphosphate + 2 H2O = 7-epi-ent-eudesmane-5,11-diol + diphosphate
- (S)-beta-macrocarpene synthase (EC 5.5.1.17, 4.2.3.113, 4.2.3.55, 4.2.3.15, 4.2.3.16, 4.2.3.25), 2 proteins: (S)-beta-bisabolene = (S)-beta-macrocarpene; (2E,6E)-farnesyl diphosphate = (S)-beta-bisabolene + diphosphate; (2E)-geranyl diphosphate = (4S)-limonene + diphosphate; (2E)-geranyl diphosphate = beta-myrcene + diphosphate; (2E)-geranyl diphosphate = terpinolene + diphosphate; (2E)-geranyl diphosphate + H2O = (S)-linalool + diphosphate
- (E)-beta-caryophyllene synthase (EC 4.2.3.57), 2 proteins: (2E,6E)-farnesyl diphosphate = (-)-(E)-beta-caryophyllene + diphosphate
- Cytochrome P450 monooxygenase adrA (EC 1.-.-.-), 2 proteins
- Non-reducing polyketide synthase adrD (EC 2.3.1.-), 2 proteins: 3 malonyl-CoA + acetyl-CoA + 2 S-adenosyl-L-methionine = 3,5-dimethylorsellinate + 2 S-adenosyl-L-homocysteine + 3 CO2 + 4 CoA
- Ketoreductase adrE (EC 1.1.1.-), 2 proteins
- Short chain dehydrogenase adrF (EC 1.1.1.-), 2 proteins
- Prenyltransferase adrG (EC 2.5.1.-), 2 proteins: 3,5-dimethylorsellinate + (2E,6E)-farnesyl diphosphate = (3R)-3-farnesyl-6-hydroxy-2,3,5-trimethyl-4-oxocyclohexa-1,5-diene-1-carboxylate + diphosphate + H(+)
- FAD-dependent monooxygenase adrH (EC 1.-.-.-), 2 proteins
- Terpene cyclase adrI (EC 4.2.3.-), 2 proteins
- Acetyltransferase adrJ (EC 2.3.1.-), 2 proteins
- Methyltransferase adrK (EC 2.1.3.-), 2 proteins
- Limonoid 21-O-acetyltransferse (EC 2.1.1.-), 2 proteins: isomeliandiol + acetyl-CoA = 21-O-acetyl-isomeliandiol + CoA
- Isomeliandiol synthase MOI2 (EC 5.3.3.-), 2 proteins: 7,8-epoxymelianol = isomeliandiol
- Lupeol synthase OSC3 (EC 5.4.99.41), 2 proteins: (S)-2,3-epoxysqualene = lupeol
- (21S)-21-acetoxyl-apo-melianone synthase SDR (EC 1.1.1.-), 2 proteins: 21-O-acetyl-isomeliandiol + A = (21S)-21-acetoxyl-apo-melianone + AH2
- Melianol synthase CYP71BQ5 (EC 1.14.14.-), 2 proteins: dihydroniloticin + 2 reduced [NADPH--hemoprotein reductase] + 2 O2 = melianol + 2 oxidized [NADPH--hemoprotein reductase] + 3 H2O + 2 H(+)
- Dihydroniloticin synthase CYP71CD2 (EC 1.14.14.-), 2 proteins: tirucalla-7,24-dien-3beta-ol + 2 reduced [NADPH--hemoprotein reductase] + 2 O2 = dihydroniloticin + 2 oxidized [NADPH--hemoprotein reductase] + 2 H2O + 2 H(+)
- 3-methylorcinaldehyde synthase (EC 2.3.1.-), 2 proteins
- Preaspterpenacid I synthase sttA (EC 4.2.3.-, 2.5.1.-), 2 proteins: 4 isopentenyl diphosphate + dimethylallyl diphosphate = (2E,6E,10E,14E)-geranylfarnesyl diphosphate + 4 diphosphate; (2E,6E,10E,14E)-geranylfarnesyl diphosphate + H2O = preaspterpenacid acid I + diphosphate
- Cytochrome P450 monooxygenase sttB (EC 1.-.-.-), 2 proteins: preaspterpenacid acid I + reduced [NADPH--hemoprotein reductase] + O2 = preaspterpenacid acid II + oxidized [NADPH--hemoprotein reductase] + H2O + H(+)
- Alpha-terpineol synthase, chloroplastic (EC 4.2.3.-), 2 proteins: (2E)-geranyl diphosphate + H2O = (S)-alpha-terpineol + diphosphate; (2E)-geranyl diphosphate + H2O = (R)-alpha-terpineol + diphosphate
- O-acyltransferase ausP (EC 2.3.1.-), 2 proteins
- Iron/alpha-ketoglutarate-dependent dioxygenase ausU (EC 1.14.-.-), 2 proteins
- Austinoid biosynthesis clusters protein F, 2 proteins
- Austinoid biosynthesis clusters protein H, 2 proteins
- Austinoid biosynthesis clusters protein J, 2 proteins
- Austinoid biosynthesis clusters protein S, 2 proteins
- R-linalool synthase, chloroplastic (EC 4.2.3.26), 2 proteins: (2E)-geranyl diphosphate + H2O = (R)-linalool + diphosphate
- S-(+)-linalool synthase, chloroplastic (EC 4.2.3.25), 2 proteins: (2E)-geranyl diphosphate + H2O = (S)-linalool + diphosphate
- Cytochrome P450 71D179 (EC 1.14.14.-), 2 proteins
- Beta-phellandrene synthase (EC 4.2.3.-, 4.2.3.110), 2 proteins: (2E)-geranyl diphosphate = beta-phellandrene + diphosphate; (2E)-geranyl diphosphate = (1R,5R)-sabinene + diphosphate
- (-)-germacrene D synthase (EC 4.2.3.75), 2 proteins: (2E,6E)-farnesyl diphosphate = (-)-germacrene D + diphosphate
- (E)-beta-caryophyllene synthase (EC 4.2.3.57, 4.2.3.104), 2 proteins: (2E,6E)-farnesyl diphosphate = (-)-(E)-beta-caryophyllene + diphosphate; (2E,6E)-farnesyl diphosphate = alpha-humulene + diphosphate
- (E)-beta-ocimene synthase, chloroplastic (EC 4.2.3.106), 2 proteins: (2E)-geranyl diphosphate = (E)-beta-ocimene + diphosphate
- Sesterterpene synthase btcA (EC 4.2.3.-, 2.5.1.29, 2.5.1.81), 2 proteins: isopentenyl diphosphate + (2E,6E)-farnesyl diphosphate = (2E,6E,10E)-geranylgeranyl diphosphate + diphosphate; isopentenyl diphosphate + (2E,6E,10E)-geranylgeranyl diphosphate = (2E,6E,10E,14E)-geranylfarnesyl diphosphate + diphosphate
- Cytochrome P450 monooxygenase btcB (EC 1.-.-.-), 2 proteins
- Cytochrome P450 monooxygenase btcC (EC 1.-.-.-), 2 proteins
- Costunolide synthase (EC 1.14.14.150), 2 proteins: germacra-1(10),4,11(13)-trien-12-oate + reduced [NADPH--hemoprotein reductase] + O2 = (+)-costunolide + oxidized [NADPH--hemoprotein reductase] + 2 H2O
- Germacrene A synthase (EC 4.2.3.23), 2 proteins: (2E,6E)-farnesyl diphosphate = (+)-(R)-germacrene A + diphosphate
- Ferruginol synthase (EC 1.14.14.175, 1.14.14.-, 1.14.14.60), 2 proteins: abieta-8,11,13-triene + reduced [NADPH--hemoprotein reductase] + O2 = ferruginol + oxidized [NADPH--hemoprotein reductase] + H2O + H(+); ferruginol + reduced [NADPH--hemoprotein reductase] + O2 = 11-hydroxyferruginol + oxidized [NADPH--hemoprotein reductase] + H2O + H(+); miltiradiene + 2 reduced [NADPH--hemoprotein reductase] + 2 O2 = 11-oxomiltiradiene + 2 oxidized [NADPH--hemoprotein reductase] + 3 H2O + 2 H(+)
- Miltiradiene synthase KSL1, chloroplastic (EC 4.2.3.131), 2 proteins: (+)-copalyl diphosphate = miltiradiene + diphosphate
- Verrucosan-2beta-ol synthase (EC 4.2.3.208), 2 proteins: (2E,6E,10E)-geranylgeranyl diphosphate + H2O = verrucosan-2beta-ol + diphosphate
- Ent-copalyl diphosphate synthase 1 (EC 5.5.1.13), 2 proteins: (2E,6E,10E)-geranylgeranyl diphosphate = ent-copalyl diphosphate
- Ent-kaurene synthase 1, chloroplastic (EC 4.2.3.19), 2 proteins: ent-copalyl diphosphate = ent-kaur-16-ene + diphosphate
- Copalyl diphosphate synthase 2, chloroplastic (EC 5.5.1.12), 2 proteins: (2E,6E,10E)-geranylgeranyl diphosphate = (+)-copalyl diphosphate
- Ent-isokaur-15-ene synthase (EC 4.2.3.103), 2 proteins: ent-copalyl diphosphate = ent-isokaurene + diphosphate
- (-)-drimenol synthase (EC 4.2.3.194), 2 proteins: (2E,6E)-farnesyl diphosphate + H2O = (5S,9S,10S)-drim-7-en-11-ol + diphosphate
- (+)-eremophilene synthase (EC 4.2.3.164), 2 proteins: (2E,6E)-farnesyl diphosphate = (+)-eremophilene + diphosphate
- (1R,4R,5S)-(-)-guaia-6,10(14)-diene synthase (EC 4.2.3.165), 2 proteins: (2E,6E)-farnesyl diphosphate = (1R,4R,5S)-(-)-guaia-6,10(14)-diene + diphosphate
- (+)-T-muurolol synthase ((2E,6E)-farnesyl diphosphate cyclizing) (EC 4.2.3.98), 2 proteins: (2E,6E)-farnesyl diphosphate + H2O = (+)-T-muurolol + diphosphate
- 6-methylsalicylic acid synthase (EC 2.3.1.165), 2 proteins: 3 malonyl-CoA + acetyl-CoA + NADPH + 3 H(+) = 6-methylsalicylate + 3 CO2 + NADP(+) + 4 CoA + H2O
- Germacrene-A synthase (EC 4.2.3.23), 2 proteins: (2E,6E)-farnesyl diphosphate = (+)-(R)-germacrene A + diphosphate
- FAD-dependent oxidoreductase oblC (EC 1.21.-.-), 2 proteins
- Bifunctional premutilin synthase (EC 5.5.1.-, 4.2.3.-), 2 proteins
- Geranylgeranyl pyrophosphate synthase (EC 2.5.1.-, 2.5.1.1, 2.5.1.29, 2.5.1.10), 2 proteins: isopentenyl diphosphate + dimethylallyl diphosphate = (2E)-geranyl diphosphate + diphosphate; isopentenyl diphosphate + (2E)-geranyl diphosphate = (2E,6E)-farnesyl diphosphate + diphosphate; isopentenyl diphosphate + (2E,6E)-farnesyl diphosphate = (2E,6E,10E)-geranylgeranyl diphosphate + diphosphate
- Vetispiradiene synthase 1 (EC 4.2.3.21), 2 proteins: (2E,6E)-farnesyl diphosphate = (-)-vetispiradiene + diphosphate
- O-methyltransferase mpaG (EC 2.1.1.-), 2 proteins: (4E,8E)-10-(4,6-dihydroxy-7-methyl-3-oxo-1,3-dihydro-2-benzofuran-5-yl)-4,8-dimethyldeca-4,8-dienoate + S-adenosyl-L-methionine = (4E,8E)-10-(4-hydroxy-6-methoxy-7-methyl-3-oxo-1,3-dihydro-2-benzofuran-5-yl)-4,8-dimethyldeca-4,8-dienoate + S-adenosyl-L-homocysteine + H(+); 4-farnesyl-3,5-dihydroxy-6-methylphthalide + S-adenosyl-L-methionine = 4-farnesyl-3,5-dihydroxy-6-methoxylphthalide + S-adenosyl-L-homocysteine + H(+); 6-O-desmethylmycophenolate + S-adenosyl-L-methionine = mycophenolate + S-adenosyl-L-homocysteine + H(+)
- Dimethylnonatriene synthase (EC 1.14.14.59, 1.14.14.58), 2 proteins: (6E,10E)-geranyllinalool + reduced [NADPH--hemoprotein reductase] + O2 = (3E,7E)-4,8,12-trimethyltrideca 1,3,7,11-tetraene + but-3-en-2-one + oxidized [NADPH--hemoprotein reductase] + 2 H2O + H(+); (3S,6E)-nerolidol + reduced [NADPH--hemoprotein reductase] + O2 = (3E)-4,8-dimethylnona-1,3,7-triene + but-3-en-2-one + oxidized [NADPH--hemoprotein reductase] + 2 H2O + H(+)
- Cytochrome P450 71D181 (EC 1.14.14.-, 1.14.14.51, 1.14.14.53), 2 proteins: alpha-terpinene + 2 reduced [NADPH--hemoprotein reductase] + 2 O2 = carvacrol + 2 oxidized [NADPH--hemoprotein reductase] + 3 H2O + 2 H(+); gamma-terpinene + 2 reduced [NADPH--hemoprotein reductase] + 2 O2 = carvacrol + 2 oxidized [NADPH--hemoprotein reductase] + 3 H2O + 2 H(+); (4S)-limonene + reduced [NADPH--hemoprotein reductase] + O2 = (1S,5R)-carveol + oxidized [NADPH--hemoprotein reductase] + H2O + H(+); (4R)-limonene + reduced [NADPH--hemoprotein reductase] + O2 = (1R,5S)-carveol + oxidized [NADPH--hemoprotein reductase] + H2O + H(+)
- Sesquiterpene synthase 12 (EC 4.2.3.106, 4.2.3.-, 4.2.3.104, 4.2.3.57, 4.2.3.15, 4.2.3.113), 2 proteins: (2E,6E)-farnesyl diphosphate = alpha-humulene + diphosphate; (2E,6E)-farnesyl diphosphate = (-)-(E)-beta-caryophyllene + diphosphate; (2Z,6Z)-farnesyl diphosphate = beta-bisabolene + diphosphate; (2E)-geranyl diphosphate = terpinolene + diphosphate; (2E)-geranyl diphosphate = limonene + diphosphate; (2E)-geranyl diphosphate = beta-myrcene + diphosphate; (2E)-geranyl diphosphate = (E)-beta-ocimene + diphosphate; (2Z,6Z)-farnesyl diphosphate = (Z)-gamma-bisabolene + diphosphate; (2Z,6Z)-farnesyl diphosphate = gamma-curcumene + diphosphate
- Terpene synthase 17 (EC 4.2.3.73, 4.2.3.47, 4.2.3.106, 4.2.3.-, 4.2.3.54, 4.2.3.81, 4.2.3.15, 4.2.3.114, 4.2.3.113), 2 proteins: (2E,6E)-farnesyl diphosphate = (+)-valencene + diphosphate; (2E,6E)-farnesyl diphosphate = (E)-beta-farnesene + diphosphate; (2E,6E)-farnesyl diphosphate = gamma-gurjunene + diphosphate; (2Z,6Z)-farnesyl diphosphate = beta-bisabolene + diphosphate; (2Z,6Z)-farnesyl diphosphate = (E)-gamma-bisabolene + diphosphate; (2E)-geranyl diphosphate = limonene + diphosphate; (2E)-geranyl diphosphate = beta-myrcene + diphosphate; (2E)-geranyl diphosphate = (E)-beta-ocimene + diphosphate; (2E)-geranyl diphosphate = terpinolene + diphosphate; (2E)-geranyl diphosphate = gamma-terpinene + diphosphate; (2Z,6Z)-farnesyl diphosphate = (Z)-gamma-bisabolene + diphosphate; (2E,6E)-farnesyl diphosphate = (1S,5S,6R)-alpha-bergamotene + diphosphate; (2Z,6Z)-farnesyl diphosphate = (1S,5S,6S)-alpha-bergamotene + diphosphate
- (+)-3-carene synthase 2, chloroplastic (EC 4.2.3.107), 1 protein: (2E)-geranyl diphosphate = (+)-car-3-ene + diphosphate
- (-)-alpha-pinene synthase 1, chloroplastic (EC 4.2.3.119, 4.2.3.52, 4.2.3.120), 1 protein: (2E)-geranyl diphosphate = (1S,5S)-alpha-pinene + diphosphate; (2E)-geranyl diphosphate = (1S,5S)-beta-pinene + diphosphate; (2E)-geranyl diphosphate = (-)-beta-phellandrene + diphosphate
- (-)-beta-pinene synthase 2, chloroplastic (EC 4.2.3.120, 4.2.3.119), 1 protein: (2E)-geranyl diphosphate = (1S,5S)-beta-pinene + diphosphate; (2E)-geranyl diphosphate = (1S,5S)-alpha-pinene + diphosphate
- Alpha terpineol synthase, chloroplastic (EC 4.2.3.111, 4.2.3.112, 4.2.3.16, 3.1.7.11, 4.2.3.113), 1 protein: (2E)-geranyl diphosphate + H2O = (S)-alpha-terpineol + diphosphate; (2E)-geranyl diphosphate + H2O = (R)-alpha-terpineol + diphosphate; (2E)-geranyl diphosphate + H2O = (2E)-geraniol + diphosphate; (2E)-geranyl diphosphate = terpinolene + diphosphate; (2E)-geranyl diphosphate = (4S)-limonene + diphosphate
- Monoterpene synthase like 2, chloroplastic (EC 4.2.3.-), 1 protein
- (-)-beta-phellandrene synthase 2, chloroplastic (EC 4.2.3.52), 1 protein: (2E)-geranyl diphosphate = (-)-beta-phellandrene + diphosphate
- (-)-camphene synthase, chloroplastic (EC 4.2.3.117, 4.2.3.121, 4.2.3.119, 4.2.3.120, 4.2.3.15, 4.2.3.105), 1 protein: (2E)-geranyl diphosphate = (1S,4R)-camphene + diphosphate; (2E)-geranyl diphosphate = (1R,5R)-alpha-pinene + diphosphate; (2E)-geranyl diphosphate = tricyclene + diphosphate; (2E)-geranyl diphosphate = beta-myrcene + diphosphate; (2E)-geranyl diphosphate = (1S,5S)-beta-pinene + diphosphate; (2E)-geranyl diphosphate = (1S,5S)-alpha-pinene + diphosphate
- Alpha terpineol synthase, chloroplastic (EC 4.2.3.111, 4.2.3.109, 4.2.3.108, 4.2.3.15), 1 protein: (2E)-geranyl diphosphate + H2O = (S)-alpha-terpineol + diphosphate; (2E)-geranyl diphosphate + H2O = 1,8-cineole + diphosphate; (2E)-geranyl diphosphate = beta-myrcene + diphosphate; (2E)-geranyl diphosphate = (1S,5S)-sabinene + diphosphate
- 5-epi-aristolochene synthase 1 (EC 4.2.3.61), 1 protein: (2E,6E)-farnesyl diphosphate = (+)-5-epi-aristolochene + diphosphate
- 5-epi-aristolochene synthase 2 (EC 4.2.3.61), 1 protein: (2E,6E)-farnesyl diphosphate = (+)-5-epi-aristolochene + diphosphate
- 5-epi-aristolochene synthase 3 (EC 4.2.3.61), 1 protein: (2E,6E)-farnesyl diphosphate = (+)-5-epi-aristolochene + diphosphate
- Probable 5-epi-aristolochene synthase 4 (EC 4.2.3.61), 1 protein: (2E,6E)-farnesyl diphosphate = (+)-5-epi-aristolochene + diphosphate
- 5-epiaristolochene synthase (EC 4.2.3.61), 1 protein: (2E,6E)-farnesyl diphosphate = (+)-5-epi-aristolochene + diphosphate
- Cis-abienol synthase, chloroplastic (EC 4.2.3.140), 1 protein: 8-hydroxycopalyl diphosphate = cis-abienol + diphosphate
- 5-epi-aristolochene synthase (EC 4.2.3.61, 4.2.3.226, 4.2.3.227), 1 protein: (2E,6E)-farnesyl diphosphate = (+)-5-epi-aristolochene + diphosphate; (2Z,6E)-farnesyl diphosphate = (+)-2-epi-prezizaene + diphosphate; (2Z,6E)-farnesyl diphosphate = (-)-alpha-cedrene + diphosphate; (2Z,6E)-farnesyl diphosphate = (-)-beta-curcumene + diphosphate
- Cucurbitadienol synthase (EC 5.4.99.33, 5.4.99.-), 1 protein: (S)-2,3-epoxysqualene = cucurbitadienol; (3S,22S)-2,3:22,23-diepoxysqualene = (24S)-24,25-epoxycucurbitadienol
- Cucurbitadienol 11-hydroxylase (EC 1.14.14.71, 1.14.14.-), 1 protein: cucurbitadienol + 2 reduced [NADPH--hemoprotein reductase] + 2 O2 = 11-oxocucurbitadienol + 2 oxidized [NADPH--hemoprotein reductase] + 3 H2O + 2 H(+); cucurbitadienol + reduced [NADPH--hemoprotein reductase] + O2 = 11-hydroxycucurbitadienol + oxidized [NADPH--hemoprotein reductase] + H2O + H(+); 11-hydroxycucurbitadienol + reduced [NADPH--hemoprotein reductase] + O2 = 11-oxocucurbitadienol + oxidized [NADPH--hemoprotein reductase] + 2 H2O + H(+); (24R)-24,25-dihydroxycucurbitadienol + reduced [NADPH--hemoprotein reductase] + O2 = mogrol + oxidized [NADPH--hemoprotein reductase] + H2O + H(+)
- Epoxide hydrolase 1 (EC 3.3.2.10, 3.3.2.-), 1 protein: an epoxide + H2O = an ethanediol; (24S)-24,25-epoxycucurbitadienol + H2O = (24R)-24,25-dihydroxycucurbitadienol
- Epoxide hydrolase 2 (EC 3.3.2.10, 3.3.2.-), 1 protein: an epoxide + H2O = an ethanediol; (24S)-24,25-epoxycucurbitadienol + H2O = (24R)-24,25-dihydroxycucurbitadienol
- Epoxide hydrolase 3 (EC 3.3.2.10, 3.3.2.-), 1 protein: an epoxide + H2O = an ethanediol; (24S)-24,25-epoxycucurbitadienol + H2O = (24R)-24,25-dihydroxycucurbitadienol
- Mogroside I-A1 synthase (EC 2.4.1.-), 1 protein: mogrol + UDP-alpha-D-glucose = mogroside I-A1 + UDP + H(+); mogroside I-A1 + UDP-alpha-D-glucose = mogroside IIE + UDP + H(+); mogroside IE + UDP-alpha-D-glucose = mogroside IIE + UDP + H(+); mogroside II-A1 + UDP-alpha-D-glucose = mogroside IIIX + UDP + H(+); mogroside II-A + UDP-alpha-D-glucose = mogroside IIIE + UDP + H(+); mogroside IIE + UDP-alpha-D-glucose = mogroside III-C3(1->6) + UDP + H(+); mogroside IIIE + UDP-alpha-D-glucose = isomogroside IV + UDP + H(+); mogroside IIIE + UDP-alpha-D-glucose = mogroside IV + UDP + H(+); mogroside IIIX + UDP-alpha-D-glucose = mogroside IVA + UDP + H(+); siamenoside I + UDP-alpha-D-glucose = isomogroside V + UDP + H(+)
- Mogroside I-E synthase (EC 2.4.1.350), 1 protein: mogrol + UDP-alpha-D-glucose = mogroside IE + UDP + H(+)
- Hexanoyl-CoA synthase (EC 6.2.1.-), 1 protein: hexanoate + ATP + CoA = hexanoyl-CoA + AMP + diphosphate
- Cannabichromenic acid synthase (EC 1.21.99.-), 1 protein: cannabigerolate + A = cannabichromenate + AH2; cannabinerolate + A = cannabichromenate + AH2
- Cannabidiolic acid synthase (EC 1.21.3.8), 1 protein: cannabigerolate + O2 = cannabidiolate + H2O2
- Geranylpyrophosphate:olivetolate geranyltransferase, chloroplastic (EC 2.5.1.102), 1 protein: olivetolate + (2E)-geranyl diphosphate = cannabigerolate + diphosphate
- Olivetolic acid cyclase (EC 4.4.1.26), 1 protein: 3,5,7-trioxododecanoyl-CoA = olivetolate + CoA + H(+)
- 3,5,7-trioxododecanoyl-CoA synthase (EC 2.3.1.206, 4.4.1.-), 1 protein: hexanoyl-CoA + 3 malonyl-CoA + 3 H(+) = 3,5,7-trioxododecanoyl-CoA + 3 CO2 + 3 CoA; 3,5,7-trioxododecanoyl-CoA = olivetol + CO2 + CoA
- 3,5,7-trioxododecanoyl-CoA synthase PKSG4 (EC 2.3.1.206), 1 protein: hexanoyl-CoA + 3 malonyl-CoA + 3 H(+) = 3,5,7-trioxododecanoyl-CoA + 3 CO2 + 3 CoA
- Tetrahydrocannabinolic acid synthase (EC 1.21.3.7), 1 protein: cannabigerolate + O2 = Delta(9)-tetrahydrocannabinolate + H2O2
- (-)-limonene synthase TPS1, chloroplastic (EC 4.2.3.16, 4.2.3.121, 4.2.3.122, 4.2.3.20, 4.2.3.15, 4.2.3.113), 1 protein: (2E)-geranyl diphosphate = (4S)-limonene + diphosphate; (2E)-geranyl diphosphate = terpinolene + diphosphate; (2E)-geranyl diphosphate = (1R,5R)-alpha-pinene + diphosphate; (2E)-geranyl diphosphate = (1R,5R)-beta-pinene + diphosphate; (2E)-geranyl diphosphate = beta-myrcene + diphosphate; (2E)-geranyl diphosphate = (4R)-limonene + diphosphate
- (Z)-beta-ocimene synthase TPS13PK, chloroplastic (EC 4.2.3.228), 1 protein: (2E)-geranyl diphosphate = (Z)-beta-ocimene + diphosphate
- Beta-myrcene synthase TPS15CT (EC 4.2.3.15), 1 protein: (2E)-geranyl diphosphate = beta-myrcene + diphosphate
- Germacrene B synthase TPS16CC (EC 4.2.3.71), 1 protein: (2E,6E)-farnesyl diphosphate = (1E,4E)-germacrene B + diphosphate
- (E)-nerolidol synthase TPS18VF (EC 4.2.3.-, 4.2.3.25), 1 protein: (2E,6E)-farnesyl diphosphate + H2O = (6E)-nerolidol + diphosphate; (2E)-geranyl diphosphate + H2O = (S)-linalool + diphosphate
- (E)-nerolidol synthase TPS18VF (EC 4.2.3.-, 4.2.3.26, 4.2.3.25), 1 protein: (2E,6E)-farnesyl diphosphate + H2O = (6E)-nerolidol + diphosphate; (2E)-geranyl diphosphate + H2O = (R)-linalool + diphosphate; (2E)-geranyl diphosphate + H2O = (S)-linalool + diphosphate
- (-)-limonene synthase TPS1FN, chloroplastic (EC 4.2.3.16, 4.2.3.121, 4.2.3.-), 1 protein: (2E)-geranyl diphosphate = (4S)-limonene + diphosphate; (2E)-geranyl diphosphate = (1R,5R)-alpha-pinene + diphosphate; (2E)-geranyl diphosphate = sabinene + diphosphate
- (+)-alpha-pinene synthase TPS2, chloroplastic (EC 4.2.3.121, 4.2.3.122, 4.2.3.16, 4.2.3.15), 1 protein: (2E)-geranyl diphosphate = (1R,5R)-alpha-pinene + diphosphate; (2E)-geranyl diphosphate = (1R,5R)-beta-pinene + diphosphate; (2E)-geranyl diphosphate = (4S)-limonene + diphosphate; (2E)-geranyl diphosphate = beta-myrcene + diphosphate
- Hedycaryol synthase TPS20CT (EC 4.2.3.174), 1 protein: (2E,6E)-farnesyl diphosphate + H2O = (2E,6E)-hedycaryol + diphosphate
- (+)-alpha-pinene synthase TPS2FN (EC 4.2.3.121, 4.2.3.16, 4.2.3.-), 1 protein: (2E)-geranyl diphosphate = (1R,5R)-alpha-pinene + diphosphate; (2E)-geranyl diphosphate = (4S)-limonene + diphosphate; (2E)-geranyl diphosphate = sabinene + diphosphate; (2E)-geranyl diphosphate = beta-phellandrene + diphosphate; (2E)-geranyl diphosphate = camphene + diphosphate; (2E)-geranyl diphosphate = isoterpinolene + diphosphate
- Alpha-terpinene synthase TPS33PK, chloroplastic (EC 4.2.3.115, 4.2.3.114), 1 protein: (2E)-geranyl diphosphate = alpha-terpinene + diphosphate; (2E)-geranyl diphosphate = gamma-terpinene + diphosphate
- Myrcene synthase TPS3FN, chloroplastic (EC 4.2.3.15), 1 protein: (2E)-geranyl diphosphate = beta-myrcene + diphosphate
- Allo-aromadendrene synthase TPS4FN (EC 4.2.3.-, 4.2.3.104, 4.2.3.15, 4.2.3.73), 1 protein: (2E,6E)-farnesyl diphosphate = alpha-humulene + diphosphate; (2E,6E)-farnesyl diphosphate = (+)-valencene + diphosphate; (2E)-geranyl diphosphate = beta-myrcene + diphosphate; (2E,6E)-farnesyl diphosphate = allo-aromadendrene + diphosphate; (2E,6E)-farnesyl diphosphate + H2O = palustrol + diphosphate
- Myrcene synthase TPS5FN (EC 4.2.3.15, 4.2.3.121, 4.2.3.16, 4.2.3.-, 4.2.3.113), 1 protein: (2E)-geranyl diphosphate = beta-myrcene + diphosphate; (2E)-geranyl diphosphate = (1R,5R)-alpha-pinene + diphosphate; (2E)-geranyl diphosphate = sabinene + diphosphate; (2E)-geranyl diphosphate = (4S)-limonene + diphosphate; (2E)-geranyl diphosphate = terpinolene + diphosphate; (2E)-geranyl diphosphate = camphene + diphosphate
- (E)-beta-ocimene synthase TPS6FN (EC 4.2.3.106, 4.2.3.228), 1 protein: (2E)-geranyl diphosphate = (E)-beta-ocimene + diphosphate; (2E)-geranyl diphosphate = (Z)-beta-ocimene + diphosphate
- Delta-selinene synthase TPS7FN (EC 4.2.3.-, 4.2.3.16, 4.2.3.15), 1 protein: (2E,6E)-farnesyl diphosphate = delta-selinene + diphosphate; (2E)-geranyl diphosphate = beta-myrcene + diphosphate; (2E)-geranyl diphosphate = (4S)-limonene + diphosphate; (2E,6E)-farnesyl diphosphate + H2O = selina-6-en-4-ol + diphosphate
- Valencene synthase TPS8FN (EC 4.2.3.73, 4.2.3.16, 4.2.3.-, 4.2.3.15), 1 protein: (2E,6E)-farnesyl diphosphate = (+)-valencene + diphosphate; (2E)-geranyl diphosphate = (4S)-limonene + diphosphate; (2E)-geranyl diphosphate = beta-myrcene + diphosphate; (2E,6E)-farnesyl diphosphate + H2O = gamma-eudesmol + diphosphate
- Beta-caryophyllene synthase TPS9FN (EC 4.2.3.57, 4.2.3.104), 1 protein: (2E,6E)-farnesyl diphosphate = (-)-(E)-beta-caryophyllene + diphosphate; (2E,6E)-farnesyl diphosphate = alpha-humulene + diphosphate
- (-)-alpha-amorphene synthase ((2E,6E)-farnesyl diphosphate cyclizing) (EC 4.2.3.162), 1 protein: (2E,6E)-farnesyl diphosphate = (-)-alpha-amorphene + diphosphate
- 7-epi-alpha-eudesmol synthase ((2E,6E)-farnesyl diphosphate cyclizing) (EC 4.2.3.169), 1 protein: (2E,6E)-farnesyl diphosphate + H2O = 7-epi-alpha-eudesmol + diphosphate
- Variediene synthase (EC 4.2.3.-, 2.5.1.29), 1 protein: isopentenyl diphosphate + (2E,6E)-farnesyl diphosphate = (2E,6E,10E)-geranylgeranyl diphosphate + diphosphate; (2E,6E,10E)-geranylgeranyl diphosphate = variediene + diphosphate
- Polyprenyl transferase mpaA' (EC 2.5.1.-), 1 protein: 5,7-dihydroxy-4-methylphthalide + (2E,6E)-farnesyl diphosphate = 4-farnesyl-3,5-dihydroxy-6-methylphthalide + diphosphate
- ER-bound oxygenase mpaB' (EC 1.-.-.-), 1 protein: 4-farnesyl-3,5-dihydroxy-6-methylphthalide + AH2 + 2 O2 = (4E,8E)-10-(4,6-dihydroxy-7-methyl-3-oxo-1,3-dihydro-2-benzofuran-5-yl)-4,8-dimethyldeca-4,8-dienoate + acetone + A + H2O + H(+)
- Non-reducing polyketide synthase mapC' (EC 2.3.1.-), 1 protein: 3 malonyl-CoA + acetyl-CoA + S-adenosyl-L-methionine + H(+) = 5-methylorsellinate + S-adenosyl-L-homocysteine + 3 CO2 + 4 CoA
- Cytochrome P450 monooxygenase mpaDE' (EC 1.-.-.-), 1 protein: 5-methylorsellinate + reduced [NADPH--hemoprotein reductase] + O2 = 4,6-dihydroxy-2-(hydroxymethyl)-3-methylbenzoate + oxidized [NADPH--hemoprotein reductase] + H2O + H(+); 4,6-dihydroxy-2-(hydroxymethyl)-3-methylbenzoate + H(+) = 5,7-dihydroxy-4-methylphthalide + H2O
- O-methyltransferase mpaG' (EC 2.1.1.-), 1 protein: (4E,8E)-10-(4,6-dihydroxy-7-methyl-3-oxo-1,3-dihydro-2-benzofuran-5-yl)-4,8-dimethyldeca-4,8-dienoate + S-adenosyl-L-methionine = (4E,8E)-10-(4-hydroxy-6-methoxy-7-methyl-3-oxo-1,3-dihydro-2-benzofuran-5-yl)-4,8-dimethyldeca-4,8-dienoate + S-adenosyl-L-homocysteine + H(+); 4-farnesyl-3,5-dihydroxy-6-methylphthalide + S-adenosyl-L-methionine = 4-farnesyl-3,5-dihydroxy-6-methoxylphthalide + S-adenosyl-L-homocysteine + H(+); 6-O-desmethylmycophenolate + S-adenosyl-L-methionine = mycophenolate + S-adenosyl-L-homocysteine + H(+)
- Type I acyl-CoA thioesterase mpaH' (EC 3.1.1.-), 1 protein: mycophenolyl-CoA + H2O = mycophenolate + CoA + H(+)
- Conidiogenone synthase PrP450 (EC 1.-.-.-), 1 protein
- Inosine-5'-monophosphate dehydrogenase (EC 1.1.1.205), 1 protein: IMP + NAD(+) + H2O = XMP + NADH + H(+)
- Trimethyltridecatetraene synthase (EC 1.14.14.58), 1 protein: (6E,10E)-geranyllinalool + reduced [NADPH--hemoprotein reductase] + O2 = (3E,7E)-4,8,12-trimethyltrideca 1,3,7,11-tetraene + but-3-en-2-one + oxidized [NADPH--hemoprotein reductase] + 2 H2O + H(+)
- Acyclic sesquiterpene synthase (EC 4.2.3.49, 4.2.3.26, 4.2.3.47, 4.2.3.19, 3.1.7.6, 3.1.7.11), 1 protein: (2E,6E)-farnesyl diphosphate = (E)-beta-farnesene + diphosphate; (2E,6E)-farnesyl diphosphate + H2O = (3R,6E)-nerolidol + diphosphate; (2E,6E)-farnesyl diphosphate + H2O = (2E,6E)-farnesol + diphosphate; (2E)-geranyl diphosphate + H2O = (2E)-geraniol + diphosphate; (2E)-geranyl diphosphate + H2O = (R)-linalool + diphosphate; ent-copalyl diphosphate = ent-kaur-16-ene + diphosphate
- (E)-beta-farnesene synthase (EC 4.2.3.47, 4.2.3.77, 4.2.3.81, 4.2.3.133, 4.2.3.125, 4.2.3.55, 4.2.3.57, 4.2.3.-, 4.2.3.123, 4.2.3.65), 1 protein: (2E,6E)-farnesyl diphosphate = (E)-beta-farnesene + diphosphate; (2E,6E)-farnesyl diphosphate = alpha-copaene + diphosphate; (2E,6E)-farnesyl diphosphate = (1S,5S,6R)-alpha-bergamotene + diphosphate; (2E,6E)-farnesyl diphosphate = (-)-(E)-beta-caryophyllene + diphosphate; (2E,6E)-farnesyl diphosphate = delta-cadinene + diphosphate; (2E,6E)-farnesyl diphosphate = (+)-germacrene D + diphosphate; (2E,6E)-farnesyl diphosphate = alpha-zingiberene + diphosphate; (2E,6E)-farnesyl diphosphate = alpha-muurolene + diphosphate; (2E,6E)-farnesyl diphosphate = (S)-beta-bisabolene + diphosphate; (2E,6E)-farnesyl diphosphate = beta-sesquiphellandrene + diphosphate; (2E,6E)-farnesyl diphosphate = sesquisabinene A + diphosphate
- Terpene synthase 2, chloroplastic (EC 4.2.3.48, 4.2.3.144, 4.2.3.25), 1 protein: (2E,6E)-farnesyl diphosphate + H2O = (3S,6E)-nerolidol + diphosphate; (2E,6E,10E)-geranylgeranyl diphosphate + H2O = (6E,10E)-geranyllinalool + diphosphate; (2E)-geranyl diphosphate + H2O = (S)-linalool + diphosphate
- Beta-selinene synthase (EC 4.2.3.66), 1 protein: (2E,6E)-farnesyl diphosphate = (+)-beta-selinene + diphosphate
- Alpha-terpineol synthase, chloroplastic (EC 4.2.3.111, 4.2.3.-, 4.2.3.113, 4.2.3.15, 4.2.3.114, 4.2.3.16), 1 protein: (2E)-geranyl diphosphate + H2O = (S)-alpha-terpineol + diphosphate; (2E)-geranyl diphosphate = (4S)-limonene + diphosphate; (2E)-geranyl diphosphate = gamma-terpinene + diphosphate; (2E)-geranyl diphosphate = beta-myrcene + diphosphate; (2E)-geranyl diphosphate = terpinolene + diphosphate; (2E)-geranyl diphosphate + H2O = 4-terpineol + diphosphate
- Probable terpene synthase 3, chloroplastic (EC 4.2.3.-), 1 protein
- 7-epi-sesquithujene synthase (EC 4.2.3.101, 4.2.3.81, 4.2.3.55, 4.2.3.-, 4.2.3.47, 4.2.3.94), 1 protein: (2E,6E)-farnesyl diphosphate = 7-epi-sesquithujene + diphosphate; (2E,6E)-farnesyl diphosphate = (1S,5S,6R)-alpha-bergamotene + diphosphate; (2E,6E)-farnesyl diphosphate = (E)-beta-farnesene + diphosphate; (2E,6E)-farnesyl diphosphate = (S)-beta-bisabolene + diphosphate; (2Z,6E)-farnesyl diphosphate = (-)-beta-curcumene + diphosphate; (2E,6E)-farnesyl diphosphate = gamma-curcumene + diphosphate; (2E,6E)-farnesyl diphosphate = sesquisabinene A + diphosphate
- Inactive 7-epi-sesquithujene synthase, 1 protein
- Inactive sesquithujene synthase, 1 protein
- Sesquithujene synthase A (EC 4.2.3.102, 4.2.3.55, 4.2.3.54, 4.2.3.-, 4.2.3.47, 4.2.3.94), 1 protein: (2E,6E)-farnesyl diphosphate = sesquithujene + diphosphate; (2Z,6Z)-farnesyl diphosphate = (1S,5S,6S)-alpha-bergamotene + diphosphate; (2E,6E)-farnesyl diphosphate = (E)-beta-farnesene + diphosphate; (2E,6E)-farnesyl diphosphate = (S)-beta-bisabolene + diphosphate; (2Z,6E)-farnesyl diphosphate = (-)-beta-curcumene + diphosphate; (2E,6E)-farnesyl diphosphate = gamma-curcumene + diphosphate; (2E,6E)-farnesyl diphosphate = sesquisabinene B + diphosphate

Pathway: terpenoid biosynthesis (secondary metabolite biosynthesis). (part 1 of 4)
